Pathway: dimethylallyl diphosphate biosynthesis
Organism: Escherichia coli (strain 55989 / EAEC)

Class: Isoprenoid biosynthesis

Sub-pathway: dimethylallyl diphosphate from (2E)-4-hydroxy-3-methylbutenyl diphosphate
Step 1 of 1: 4-hydroxy-3-methylbut-2-enyl diphosphate reductase, gene ispH (EC55989_0028), UniProt B7L4F1, EC 1.17.7.4
  isopentenyl diphosphate + 2 oxidized [2Fe-2S]-[ferredoxin] + H2O = (2E)-4-hydroxy-3-methylbut-2-enyl diphosphate + 2 reduced [2Fe-2S]-[ferredoxin] + 2 H(+) [RHEA:24488]
  dimethylallyl diphosphate + 2 oxidized [2Fe-2S]-[ferredoxin] + H2O = (2E)-4-hydroxy-3-methylbut-2-enyl diphosphate + 2 reduced [2Fe-2S]-[ferredoxin] + 2 H(+) [RHEA:24825]
  Cofactors: [4Fe-4S] cluster
  Evidence for the pathway: by sequence model
